Causal activity model. Organism: Danio rerio.

1. activity of hdac4 [mutant phenotype: PMID 30643696]
   is causally upstream of or within step 2 (perichondral ossification) [mutant phenotype: PMID 30643696]
2. perichondral ossification
   occurs in: chondrocyte [PMID 30643696]
3. activity of hdac4 [mutant phenotype: PMID 30643696]
   is causally upstream of or within step 4 (perichondral ossification) [mutant phenotype: PMID 30643696]
4. perichondral ossification
   occurs in: chondrocyte [PMID 30643696]

Gene products: hdac4

Model: ossification ZDB-PUB-190116-6